MNXR192925: reaction in the MetaNetX namespace

Reaction: 4alpha-formyl-14alpha-methyl-cholesta-8-enol + a reduced flavin + O2 = 4alpha-methyl-cholesta-8,14-dienol + formate + an oxidized flavin + H2O
Not balanced or not checked.
Compounds:
- 4alpha-formyl-14alpha-methyl-cholesta-8-enol (MNXM1132204; metacycM:CPD-22768), C29H48O2, charge 0, SMILES CC(C)CCC[C@@H](C)[C@H]1CC[C@@]2(C)C3=C(CC[C@]12C)[C@@]1(C)CC[C@H](O)[C@@H](C=O)[C@@H]1CC3
- a reduced flavin (MNXM728238; chebi:62787), C12H11N4O2*, charge 0, SMILES [*]N1C2=CC(C)=C(C)C=C2NC2=C1NC(=O)NC2=O
- O2 (MNXM735438; chebi:15379), O2, charge 0, SMILES O=O
- 4alpha-methyl-cholesta-8,14-dienol (MNXM37782; metacycM:CPD-4183), C28H46O, charge 0, SMILES CC(C)CCC[C@@H](C)[C@H]1CC=C2C3=C(CC[C@@]21C)[C@@]1(C)CC[C@H](O)[C@@H](C)[C@@H]1CC3
- formate (MNXM39; chebi:15740), CHO2, charge -1, SMILES [H]C(=O)[O-]
- an oxidized flavin (MNXM729100; chebi:60531), C12H8N4O2*, charge -1, SMILES [*]N1C2=CC(C)=C(C)C=C2N=C2C(=O)[N-]C(=O)N=C21
- H2O (WATER; mnx:WATER), H2O, charge 0, SMILES [H]O[H]

The same reaction in each source database:
- MetaCyc RXN-21170: 4alpha-formyl-14alpha-methyl-cholesta-8-enol + dioxygen + a reduced [NADPH-hemoprotein reductase] => 4alpha-methyl-cholesta-8,14-dienol + formate + H2O + an oxidized [NADPH-hemoprotein reductase] + H+
